MNXR165576: reaction in the MetaNetX namespace

Reaction: N(6)-biotinyl-L-lysyl-[protein] + 3-methyl-(2E)-glutaconyl-CoA = N(6)-carboxybiotinyl-L-lysyl-[protein] + 3-methylbut-2-enoyl-CoA
Not balanced or not checked.

The same reaction in each source database:
- Rhea 13025: 3-methylbut-2-enoyl-CoA + N(6)-carboxybiotinyl-L-lysyl-[protein] = 3-methyl-(2E)-glutaconyl-CoA + N(6)-biotinyl-L-lysyl-[protein]
